Reaction: (3S)-hydroxyoctadecanoyl-CoA (MNXM1103315) = (2E)-octadecenoyl-CoA (MNXM1104783) + H2O (WATER)
Mass and charge balanced.
Compounds:
- (3S)-hydroxyoctadecanoyl-CoA (MNXM1103315; chebi:87561), C39H66N7O18P3S, charge -4, SMILES CCCCCCCCCCCCCCC[C@H](O)CC(=O)SCCNC(=O)CCNC(=O)[C@H](O)C(C)(C)COP(=O)([O-])OP(=O)([O-])OC[C@H]1O[C@@H](N2C=NC3=C2N=CN=C3N)[C@H](O)[C@@H]1OP(=O)([O-])[O-]
- (2E)-octadecenoyl-CoA (MNXM1104783; chebi:71412), C39H64N7O17P3S, charge -4, SMILES CCCCCCCCCCCCCCC/C=C/C(=O)SCCNC(=O)CCNC(=O)[C@H](O)C(C)(C)COP(=O)([O-])OP(=O)([O-])OC[C@H]1O[C@@H](N2C=NC3=C2N=CN=C3N)[C@H](O)[C@@H]1OP(=O)([O-])[O-]
- H2O (WATER; mnx:WATER), H2O, charge 0, SMILES [H]O[H]

The same reaction in each source database:
- BiGG: (S)-3-Hydroxyoctadecanoyl-CoA = H2O H2O + Trans-Octadec-2-enoyl-CoA
- BiGG: H2O H2O + Trans-Octadec-2-enoyl-CoA = (S)-3-Hydroxyoctadecanoyl-CoA
- Rhea: (3S)-hydroxyoctadecanoyl-CoA = (2E)-octadecenoyl-CoA + H2O
- ModelSEED: (S)-3-Hydroxyoctadecanoyl-CoA = H2O + (2E)-Octadecenoyl-CoA

Names: Enoyl-CoA hydratase (18:1)(2E); 3-hydroxyacyl-CoA dehydratase (3-hydroxyoctadecanoyl-CoA); 3 hydroxyacyl CoA dehydratase 3 hydroxyoctadecanoyl CoA peroxisomal; ECOAH8; 3-hydroxyacyl-CoA dehydratase (3-hydroxyoctadecanoyl-CoA), peroxisomal; ECOAH8p; very-long-chain (3R)-3-hydroxyacyl-CoA dehydratase; enoyl-CoA hydratase
EC numbers: 4.2.1.134 (very-long-chain (3R)-3-hydroxyacyl-CoA dehydratase); 4.2.1.17 (enoyl-CoA hydratase)
Source identifiers: BiGG ECH181_2E_m, BiGG ECOAH8, BiGG ECOAH8p, Rhea 78603, ModelSEED rxn08413, ModelSEED rxn19661
MetaNetX MNXR190956
